Reaction: Phosphatidylethanolamine(14:0/18:3(9Z,12Z,15Z)) (MNXM1093840) + H2O (WATER) = (9Z,12Z,15Z)-octadecatrienoate (MNXM1108303) + 1-tetradecanoyl-sn-glycero-3-phosphoethanolamine (MNXM1369092)
Not balanced or not checked.
Compounds:
- Phosphatidylethanolamine(14:0/18:3(9Z,12Z,15Z)) (MNXM1093840; biggM:pe140183n3)
- H2O (WATER; mnx:WATER), H2O, charge 0, SMILES [H]O[H]
- (9Z,12Z,15Z)-octadecatrienoate (MNXM1108303; chebi:32387), C18H29O2, charge -1, SMILES CC/C=C\C/C=C\C/C=C\CCCCCCCC(=O)[O-]
- 1-tetradecanoyl-sn-glycero-3-phosphoethanolamine (MNXM1369092; chebi:84299), C19H40NO7P, charge 0, SMILES CCCCCCCCCCCCCC(=O)OC[C@@H](O)COP(=O)([O-])OCC[NH3+]

The same reaction in each source database:
- BiGG: H+ + Alpha-Linolenic acid, C18:3, n-3 + 1-Acyl-sn-glycero-3-phosphoethanolamine (n-C14:0) = H2O H2O + Phosphatidylethanolamine(14:0/18:3(9Z,12Z,15Z))

Names: Phospholipase A2 (14:0/18:3(9Z,12Z,15Z)) (phosphatidylethanolamine)

Source identifiers: BiGG PLA2PE_MYRS_ALNA_c
MetaNetX MNXR160987
